CRHBP (Homo sapiens): relations recorded in Comparative Toxicogenomics Database
Gene-to-gene relations here were derived automatically, often by joining two papers through a shared chemical. They need not mean that one gene acts on the other.

CRHBP is affected by 2-palmitoylglycerol [PMID 37199045]; 4,4'-sulfonyldiphenol [PMID 31601247]; 5-fluorouracil [PMID 15205334]; 8-Br-cAMP [PMID 22079614]; Aflatoxin B2 alpha [PMID 30157460]; CGP 52608 [PMID 28238834]; arsenite(3-) [PMID 23974009]; benzo[a]pyrene [PMID 27901495]; doxorubicin [PMID 15205334, 29803840]; silicon dioxide [PMID 23806026]; triclosan [PMID 30510588]; valproic acid [PMID 25979313].
CRHBP is in a complex with RORA.